SLC25A13
Organism: Homo sapiens
Identifier: Q9UJS0
Protein name: Electrogenic aspartate/glutamate antiporter SLC25A13, mitochondrial

Regulation collected from pathway and interaction resources:
MYC (Myc proto-oncogene protein) activates SLC25A13 [SPIKE; PMID 17093053]
AR (Androgen receptor) regulates transcription of SLC25A13 [HTRIdb; PMID 20610535]
FOXP3 (Forkhead box protein P3) regulates transcription of SLC25A13 [HTRIdb; PMID 20554955]

Intercellular roles and location: intracellular, receptor, transmembrane